# RAB27A mutation
KEGG variant 5873v1, Homo sapiens
Type: Loss of function
Gene: RAB27A  ras-related protein Rab-27A

[Variations]
mutations; OmimVar: 603868

[Networks]
Cytoskeleton in neurons (nt06541)

[Diseases]
Griscelli syndrome (H02022)

[References]
Menasche G et al. Mutations in RAB27A cause Griscelli syndrome associated with haemophagocytic syndrome. Nat Genet 25:173-6 (2000) PMID:10835631
Van Gele M et al. Griscelli syndrome: a model system to study vesicular trafficking. Pigment Cell Melanoma Res 22:268-82 (2009) PMID:19243575
